hsa-miR-3142
Homo sapiens, miRTarBase

Content: experimentally tested microRNA to target interactions; genes are those of the organism named

Repressed targets with strong evidence (1):
- GLIS2 (GLIS family zinc finger 2): Luciferase reporter assay, Western blotting, qRT-PCR, Immunoprecipitaion (IP), Immunohistochemistry (IHC), RNA pull down assay (site CCCTGTGAGGGCCCCAGGCCTT); PMID 36574090

Weak evidence from HITS-CLIP, PMID 19536157 (4):
XPOT, SLC24A2, RANGAP1, MRPS15

Weak evidence from HITS-CLIP, PMID 23313552 (2):
- QRFPR (pyroglutamylated RFamide peptide receptor)
- RPL35 (ribosomal protein L35)

Weak evidence from HITS-CLIP, PMID 23824327 (5):
CYLD, GSTO2, IP6K1, LYSET, SPANXN1

Weak evidence from PAR-CLIP, PMID 20371350 (3):
CDV3, RAD54L2, ZNF772

Weak evidence from PAR-CLIP, PMID 21572407 (3):
- CSRNP3 (cysteine and serine rich nuclear protein 3)
- DNAJA2 (DnaJ heat shock protein family (Hsp40) member A2)
- MAP3K21 (mitogen-activated protein kinase kinase kinase 21)

Weak evidence from PAR-CLIP, PMID 22100165 (1):
- PLCB3 (phospholipase C beta 3)

Weak evidence from PAR-CLIP, PMID 22291592 (9):
ADAMTS17, ANG, DOCK9, GJB2, NEU3, RAB11FIP4, RBM24, TPT1, ZC3H6

Weak evidence from PAR-CLIP, PMID 23446348 (2):
- CAMSAP2 (calmodulin regulated spectrin associated protein family member 2)
- FKBP14 (FKBP prolyl isomerase 14)

Weak evidence from PAR-CLIP, PMID 23592263 (5):
- BZW1 (basic leucine zipper and W2 domains 1)
- CALM3 (calmodulin 3)
- CLNS1A (chloride nucleotide-sensitive channel 1A)
- MKNK2 (MAPK interacting serine/threonine kinase 2)
- ZNF74 (zinc finger protein 74)

Weak evidence from PAR-CLIP, PMID 26701625 (5):
- YKT6 (YKT6 vesicular SNARE protein)
- ZC3H7B (zinc finger CCCH-type containing 7B)
- LYPLA2 (lysophospholipase 2)
- EIF4H (eukaryotic translation initiation factor 4H)
- CARM1 (coactivator associated arginine methyltransferase 1)
